Text mining of the figure suggests these Homo sapiens genes: CD14, IRF3, ICAM1, VCAM1, TNF, TF

Caption: The major pathway and inflammatory mediators of sepsis and its related conditions. LPS and other microbial components (PAMPs) trigger PRRs, such as TLR4. However, TLR4 may also be triggered in the absence of infection, for instance by the enzymatic release of ECM proteins (alarmins). PAMPs and alarmins belong to the larger group of DAMPs. Systemic TLR4 triggering leads to overproduction of inflammatory mediators, which contribute to the massive activation and recruitment of different cell types, as well as to the activation of the coagulation pathways. Neutrophils release large amounts of enzymes (e.g., MMPs) and reactive oxygen species (ROS), and the excessive activation of coagulation factors leads to disseminated intravascular coagulation (DIC). This, together with NO-mediated cardiovascular anomalies, will inevitably cause tissue damage and subsequent organ failure and death.
Paper: Matrix Metalloproteinases as Drug Targets in Infections Caused by Gram-Negative Bacteria and in Septic Shock. Ineke Vanlaere, et al. Clin Microbiol Rev. 2009 Apr;22(2):224-239. PMC2668236, F2
Pathway figure: Major pathway and inflammatory mediators of sepsis and its related conditions
